Potassium/sodium hyperpolarization-activated cyclic nucleotide-gated channel 3 (gene HCN3, UniProt Q9P1Z3, HMDBP09059, locus 1q22)

Organism: Homo sapiens
Location: Membrane; Multi-pass membrane protein
General function: Involved in ion channel activity
Specific function: Putative hyperpolarization-activated ion channel exhibiting weak selectivity for potassium over sodium ions
Domains: cNMP_binding (PF00027), Ion_trans (PF00520), Ion_trans_N (PF08412)

Associated metabolites
Sodium; Cyclic AMP

Gene Ontology
Component: membrane; cell part
Function: ion channel activity; voltage-gated potassium channel activity; potassium channel activity; cation channel activity; ion transmembrane transporter activity; substrate-specific transmembrane transporter activity; transmembrane transporter activity; transporter activity
Process: transmembrane transport; cation transport; monovalent inorganic cation transport; potassium ion transport; ion transport; transport; establishment of localization

References
PMID 15489334, PMID 16710414, PMID 10819331